Organism: Homo sapiens
Source: HGNC, mainclass

Members (3):
1. ARFGEF1, ARFGEF2, ARFGEF3

Category: ArfGEF family